A pathway curated in 9 organisms.

Sub-pathway: GDP-D-glycero-alpha-D-manno-heptose from D-glycero-alpha-D-manno-heptose 7-phosphate
Step 1 of 3:
- D-glycero-alpha-D-manno-heptose 7-phosphate kinase (EC 2.7.1.168), 3 proteins: D-glycero-alpha-D-manno-heptose 7-phosphate + ATP = D-glycero-alpha-D-manno-heptose 1,7-bisphosphate + ADP + H(+)
Step 2 of 3:
- D-glycero-alpha-D-manno-heptose-1,7-bisphosphate 7-phosphatase (EC 3.1.3.83), 9 proteins: D-glycero-alpha-D-manno-heptose 1,7-bisphosphate + H2O = D-glycero-alpha-D-manno-heptose 1-phosphate + phosphate
Step 3 of 3:
- D-glycero-alpha-D-manno-heptose 1-phosphate guanylyltransferase (EC 2.7.7.71), 2 proteins: D-glycero-alpha-D-manno-heptose 1-phosphate + GTP + H(+) = GDP-D-glycero-alpha-D-manno-heptose + diphosphate

Pathway: GDP-D-glycero-alpha-D-manno-heptose biosynthesis (nucleotide-sugar biosynthesis).
